PVT1 participates in the downstream signaling pathway of c-Myc by regulating key molecules
Long non-coding RNA PVT1 interacts with MYC and its downstream molecules to synergistically promote tumorigenesis. Ke Jin, et al. Cell Mol Life Sci. 2019;76(21):4275-4289. PMC6803569, F4

PVT1 participates in the downstream signaling pathway of c-Myc by regulating key molecules. In cancer cells, PVT1 not only exhibits a positive feedback interaction with c-Myc but also participates in the signal pathways downstream of c-Myc to promote the occurrence and development of tumors. PVT1 participates in the downstream signaling pathway of c-Myc by regulating the expression of key molecules. PVT1, similar to c-Myc, can promote tumor proliferation, angiogenesis, the EMT and the Warburg effect. Moreover, PVT1 may inhibit c-Myc-induced apoptosis by regulating caspase9, caspase3, and MDM. In this figure; the blue arrow indicates promotion/upregulation, while the black line indicates inhibition/downregulation

Text mining of the figure suggests these Homo sapiens genes: EZH2, HK2, PVT1, LDHA, TWIST1, CDK4, BAX, BCL2
